MNXR183001: reaction in the MetaNetX namespace

Reaction: UDP (MNXM1102128) + (GalNAc)1(GlcNAc)2(Ser/Thr)1 (MNXM174033) = UDP-N-acetyl-alpha-D-glucosamine (MNXM1104529) + (GalNAc)1(GlcNAc)1(Ser/Thr)1 (MNXM174032)
Not balanced or not checked.
Compounds:
- UDP (MNXM1102128; chebi:58223), C9H11N2O12P2, charge -3, SMILES O=C1C=CN([C@@H]2O[C@H](COP(=O)([O-])OP(=O)([O-])[O-])[C@@H](O)[C@H]2O)C(=O)N1
- (GalNAc)1(GlcNAc)2(Ser/Thr)1 (MNXM174033; seedM:cpd21525)
- UDP-N-acetyl-alpha-D-glucosamine (MNXM1104529; chebi:57705), C17H25N3O17P2, charge -2, SMILES CC(=O)N[C@H]1[C@@H](OP(=O)([O-])OP(=O)([O-])OC[C@H]2O[C@@H](N3C=CC(=O)NC3=O)[C@H](O)[C@@H]2O)O[C@H](CO)[C@@H](O)[C@@H]1O
- (GalNAc)1(GlcNAc)1(Ser/Thr)1 (MNXM174032; seedM:cpd21524)

The same reaction in each source database:
- ModelSEED rxn39528: UDP-N-acetylglucosamine + (GalNAc)1(GlcNAc)1(Ser/Thr)1 = UDP + (GalNAc)1(GlcNAc)2(Ser/Thr)1
